DPY19L2: innate immunity interactions
Curated in InnateDB. Organism: Homo sapiens.

DPY19L2 interacts with EGR1 (physical association; DPY19L2 dna). chromatin immunoprecipitation assay, prostate cancer cell line, PMID 19032775